Organism: Gallus gallus
Assembly: Homopentamer

Components:
CHRNA7 processed chain (Neuronal acetylcholine receptor subunit alpha-7, UniProt P22770-PRO_0000000370), 5 copies

Ligands: acetylcholine (CHEBI:15355); nicotine (CHEBI:18723)
Evidence: biological system reconstruction evidence based on orthology evidence used in manual assertion (ECO:0005544)
References: PMID 10353988, PMID 19481063, PMID 10627589, PMID 9215704, PMID 19126755, PMID 25460185

Complex: Neuronal nicotinic acetylcholine receptor complex, alpha7
Complex Portal accession: CPX-235
Also called: neuronal nicotinic cholinergic receptor complex, alpha7; ionotropic acetylcholine receptor complex; neuronal nicotinic acetylcholine-gated receptor complex; neuronal nicotinic acetylcholine-gated cation channel complex; neuronal nicotinic acetylcholine-gated receptor-channel complex; neuronal nicotinic acetylcholine-gated ion channel complex; neuronal acetylcholine receptor; alpha7

A ligand-gated ion channel receptor complex that is sensitive to endogenous achetylcholine and exogenous agonists such as nicotine and alpha-bungarotoxin. Ligand binding causes a conformational change of the receptor resulting in the formation of a pore that is permeable to Na+ and/or Ca2+ (inward) and K+ (outward) thereby depolarising the neuron. Mediates fast, short-lived, mainly presynaptic, transmission of neurotransmitters. Found in the Central Nervous System (fore- and midbrain, cerebellum, hippocampus, hypothalamus) and autonomic ganglia (e.g. ciliary ganglia) and retina. Also located non-synaptically. Suppresses inflammatory responses and is up-regulated by pro-inflammatory cytokines, such as TNF-alpha. Promotes endothelial proliferation.

Properties: Homopentamer. The alpha subunit always supplies the ‘plus’-side of the ligand binding interface and determines ligand affinity whilst any subunit can supply the ‘minus’-binding side which determines ligand selectivity. Has five ligand binding sides, one in each protomer interface. Each subunit has four transmembrane domains and the transmembrane domains 2 line the channel influencing channel conductance and ion selectivity. Signal sequences guide cotranslational assembly in the ER membrane. Palmitoylation of cysteine residues during assembly influence cell-specific expression on the plasma membrane. N-linked, NH2-terminal glycosylation is required for insertion into the plasma membrane. Phosphorylation of the cytoplasmic loop regulates assembly, expression and function. MW ~290 kD for pentamer.

Gene Ontology: acetylcholine binding (GO:0042166); nicotinic acetylcholine-gated receptor-channel complex (GO:0005892); membrane depolarization (GO:0051899); acetylcholine-gated cation channel activity (GO:0022848); regulation of nitric oxide metabolic process (GO:0080164)